Reaction: (3S)-2,3-epoxy-2,3-dihydrosqualene mutase (cyclizing, shionone-forming)
KEGG reaction R09906

Equation
(S)-2,3-Epoxysqualene <=> Shionone

Compounds
* (S)-2,3-Epoxysqualene (C01054, C30H50O)
* Shionone (C17966, C30H50O)

Substrate-product pairs
* (S)-2,3-Epoxysqualene / Shionone (RC02708)

Enzymes
* shionone synthase (EC 5.4.99.46)

Cross-references
* RHEA: 31850
